EC 2.5.1.46: deoxyhypusine synthase (BRENDA) (part 1 of 4)
Reaction: dehydrospermidine + [enzyme]-lysine = N-(4-aminobutylidene)-[enzyme]-lysine + propane-1,3-diamine
Class: Transferases > Transferring alkyl or aryl groups, other than methyl groups > Transferring alkyl or aryl groups, other than methyl groups (only sub-subclass identified to date)
Synonyms: CpDHS, deoxyhypusine synthase, deoxyhypusine synthase (Caulobacter crescentus gene CC0359), deoxyhypusine synthase (Halobacterium strain NRC-1 gene dhs), deoxyhypusine synthase (human clone 30649 gene DHPS subunit reduced), deoxyhypusine synthase (Nicotiana tabacum gene DHS1), deoxyhypusine synthase (Senecio vernalis gene DHS1), deoxyhypusinesynthase, DHPS, DHS, DHS1, DHS2, DHS20, DHS34, Dys1, Dys1p, HVO 2297, synthase, deoxyhypusine, TbDHSc, TbDHSp
MetaCyc pathways: homospermidine biosynthesis I; hypusine biosynthesis

Protein:
- Rattus norvegicus, Homo sapiens, Neurospora crassa, Saccharomyces cerevisiae, Cricetulus griseus, Gallus gallus, Nicotiana tabacum, Senecio vernalis, Crotalaria juncea, Saccharomyces cerevisiae KCY307, Leishmania donovani, Phalaenopsis sp., Mus musculus, Mus musculus C57/BL6J, Fusarium graminearum, Fusarium graminearum FG00323.1, Triticum aestivum, Zea mays, Haloferax volcanii, Haloferax volcanii LSP5021, Thermococcus kodakarensis, Petunia x hybrida [Wolff 1990, Wolff 1997, Chen 1997, Wolff 1999, Wolff 2000, Tao 1995, Lee 2001, Lee 2000, Lee 1999, Liao 1998, Park 1998, Joe 1997, Kang 1995, Wolff 1995, Jakus 1993, Abid 1997a, Abid 1997b, Klier 1995, Kang 2002, Lee 2002, Park 2003, Moll 2002, Clement 2003, Nurhayati 2005, Jao 2006]
- further papers [Cano 2008, Ober 2009, Nurhayati 2009, Park 2011, Hyvoenen 2012, Templin 2011, Ziegler 2012, Wolff 2011, Woriedh 2011, Preukschas 2012, Prunetti 2016, Galvao 2013, Liu 2019]
- cv. Westar; Brassica napus [Wang 2005]
- ecotype Columbia; Arabidopsis thaliana [Duguay 2007]
- gene Dhps; Mus musculus, Mus musculus C57/BL6J [Nishimura 2012]
- gene dhs; Convolvulus arvensis, Convolvulus tricolor, Distimake quinquefolius, Ipomoea alba, Ipomoea hederifolia, Ipomoea meyeri, Ipomoea neei [Kaltenegger 2013]
- recombinant enzyme; Homo sapiens [Huang 2004b]
- single gene; Mus musculus, Saccharomyces cerevisiae [Park 2010]
- alr3804 (Q8YQL7); Nostoc sp. PCC 7120 = FACHB-418 [Burnat 2018]
- B5APK2 (DHS34; DHSL20 is a DHS-like gene from chromosome 20 and DHS34, a DHS gene from chromosome 34); Leishmania donovani MHOM/IN/1983/AG83 [Chawla 2010]
- B5APK2 (two putative deoxyhypusine synthase sequences are identified in the Leishmania donovani genome; B5APK2: two putative deoxyhypusine synthase sequences are identified in the Leishmania donovani genome; B5APK2: DHS34; DHSL20 is a DHS-like gene from chromosome 20 and DHS34, a DHS gene from chromosome 34); Leishmania donovani [Chawla 2010]
- cgd2_3930 (A3FQA5) (single-copy gene DHS); Cryptosporidium parvum [Mittal 2014]
- DHPS (P49366); Homo sapiens [Joe 1995, Khomutov 2015, Ganapathi 2019, Park 2017, Schultz 2018, Wator 2020, Tanaka 2020]
- DHPS (P49366) (gene Dhps); Homo sapiens [Hyvoenen 2015, Muramatsu 2016]
- DHPS (P49366) (recombinant enzyme); Homo sapiens [Umland 2004]
- Dhps (Q3TXU5); Mus musculus [Imam 2019, Levasseur 2019]
- DHPS (Q6EWQ6); Bos taurus [Huang 2004a]
- DHPS (Q6EWQ6) (recombinant enzyme); Bos taurus [Huang 2004b]
- DHS (D5L6Z2) (i.e. Gibberella zeae, gene DHS); Fusarium graminearum [Martinez-Rocha 2016]
- DHS (Q9AXR0); Solanum lycopersicum [Wang 2001]
- DHS (Q9FI94) (gene dhs); Arabidopsis thaliana, Arabidopsis thaliana Col-0 [Belda-Palazon 2014, Belda-Palazon 2016]
- dhs1 (B7FBH2); Zea mays [Nurhayati 2009]
- dhs1 (Q4QZB4); Crotalaria scassellatii [Nurhayati 2005]
- DHS1 (Q9SC14); Senecio vernalis [Ober 1999b, Ober 2003]
- DHS1 (Q9SC80); Nicotiana tabacum [Ober 1999a]
- DHSc (Q38BX0), DHSp (Q4GZD1) (DHSc (Q38BX0): gene Tb10.70.4900; DHSp (Q4GZD1): gene TB927.1.870); Trypanosoma brucei brucei, Trypanosoma brucei brucei 927 / 4 GUTat10.1 / TREU927 [Nguyen 2013]
- DHSc (Q38BX0), DHSp (Q4GZD1) (Q38BX0 i.e. catalytic subunit DHSc, Q4GZD1 i.e. regulatory subunit DHSp); Trypanosoma brucei brucei, Trypanosoma brucei brucei 927/4 GUTat10.1 [Afanador 2018]
- dys (Q97ZF1); Saccharolobus solfataricus, Saccharolobus solfataricus DSM 1617 [Bassani 2018]
- dys-1 (P49365); Neurospora crassa [Tao 1995]
- F1AQF9 (gene TvDHS); Trichomonas vaginalis, Trichomonas vaginalis CNCD 147 [Quintas-Granados 2016]
- PF3D7_1412600 (Q8ILW8); Plasmodium falciparum [Aroonsri 2019]
- TA13570 (Q4UDC3) (gene dhs); Theileria parva, Theileria parva Muguga [Njuguna 2014]

Natural substrates and products:
- as racemic mixtures, only 2-MeSpd and 3-MeSpd support long-term growth (9-18 days) of spermidine-depleted DU-145 cells, whereas gamma-MeSpd and omega-MeSpd do not; Homo sapiens [Hyvoenen 2012]
- deoxyhypusine synthase-suppressed Brassica napus plants have larger leaves as well as enhanced seed yield, this appears to reflect increased tolerance to chronic sublethal stress; Brassica napus [Wang 2005]
- the rTvDHS enzyme is bifunctional and is also involved in the hydroxylation of deoxyhypusine-containing rTveIF-5A, cf. EC 1.14.99.29; Trichomonas vaginalis, Trichomonas vaginalis CNCD 147 [Quintas-Granados 2016]
- [eIF5A-precursor]-lysine + 2-methylspermidine -> ?; Homo sapiens [Hyvoenen 2012]
- [eIF5A-precursor]-lysine + 3-methylspermidine -> ?; Homo sapiens [Hyvoenen 2012]
- [eIF5A-precursor]-lysine + spermidine -> [eIF5A-precursor]-deoxyhypusine + propane-1,3-diamine; Rattus norvegicus, Nicotiana tabacum, Senecio vernalis, Saccharomyces cerevisiae, Homo sapiens, Neurospora crassa, Leishmania donovani, Leishmania donovani MHOM/IN/1983/AG83, Mus musculus, Mus musculus C57/BL6J, Triticum aestivum, Zea mays, Fusarium graminearum, Fusarium graminearum FG00323.1, Theileria parva, Theileria parva Muguga, Arabidopsis thaliana, Arabidopsis thaliana Col-0, Trypanosoma brucei brucei, Trypanosoma brucei brucei 927 / 4 GUTat10.1 / TREU927, Cryptosporidium parvum, Convolvulus arvensis, Ipomoea neei, Ipomoea hederifolia, Ipomoea alba, Ipomoea meyeri, Distimake quinquefolius, Convolvulus tricolor [Wolff 1990, Ober 1999a, Ober 1999b, Wolff 1999, Wolff 2000, Tao 1995, Kang 2002, Chawla 2010, Park 2011, Nishimura 2012, Templin 2011, Wolff 2011, Woriedh 2011, Hyvoenen 2015, Njuguna 2014, Belda-Palazon 2016, Nguyen 2013, Mittal 2014, Muramatsu 2016, Kaltenegger 2013, Galvao 2013, Khomutov 2015]
- [eIF5A-precursor]-lysine + spermidine -> [eIF5A-precursor]-deoxyhypusine + propane-1,3-diamine (deoxyhypusine synthase is the first of the two enzymes that catalyze the maturation of eukaryotic initiation factor 5A. Synthesis of hypusine is essential for the function of eIF5A in eukaryotic cell proliferation and survival); Bos taurus [Huang 2004a]
- [eIF5A-precursor]-lysine + spermidine -> [eIF5A-precursor]-deoxyhypusine + propane-1,3-diamine (first step in the biosynthesis of hypusine); Homo sapiens [Wolff 1997, Joe 1995]
- [eIF5A-precursor]-lysine + spermidine -> [eIF5A-precursor]-deoxyhypusine + propane-1,3-diamine (hypusination of Lys56); Fusarium graminearum [Martinez-Rocha 2016]
- [eIF5A-precursor]-lysine + spermidine -> [eIF5A-precursor]-deoxyhypusine + propane-1,3-diamine (posttranslational activation of eIF-5A which has a specialized role in proliferation and in serum starvation-induced apoptosis in endothelial cells); Homo sapiens [Lee 2002]
- [eIF5A-precursor]-lysine + spermidine -> [eIF5A-precursor]-deoxyhypusine + propane-1,3-diamine (posttranslational activation of the initiation factor 5A); Senecio vernalis [Ober 2003]
- [eIF5A-precursor]-lysine + spermidine -> [eIF5A-precursor]-deoxyhypusine + propane-1,3-diamine (the enzyme catalyzes the first reaction in a two-step conversion of inactive eIF-5A to its active form); Gallus gallus, Cricetulus griseus, Saccharomyces cerevisiae [Kang 2002]
- [eIF5A-precursor]-lysine + spermidine -> [eIF5A-precursor]-deoxyhypusine + propane-1,3-diamine (the enzyme is involved in synthesis of synthesis of homospermidine); Nostoc sp. PCC 7120 = FACHB-418 [Burnat 2018]
- [eIF5A-precursor]-lysine + spermidine => [eIF5A-precursor]-deoxyhypusine + propane-1,3-diamine; Homo sapiens [Hyvoenen 2012]
- [TveIF-5A-precursor]-lysine + spermidine -> [TveIF-5A-precursor]-deoxyhypusine + propane-1,3-diamine; Trichomonas vaginalis, Trichomonas vaginalis CNCD 147 [Quintas-Granados 2016]

Substrates and products:
- (R)-3-methylspermidine competes with spermidine for cellular uptake less efficiently than the (S)-3-methylspermidine; Homo sapiens [Hyvoenen 2015, Khomutov 2015]
- development of a radioactive assay method for detection of spermidine incorporation into eIF5A, overview; Homo sapiens [Wolff 2011]
- formation of a TvDHS-TveIF-5A complex; Trichomonas vaginalis, Trichomonas vaginalis CNCD 147 [Quintas-Granados 2016]
- mutants of substrate [eIF5A-1-precursor]-lysine with changes in residue K50, and mutants G52A and K55A are no substrates. The hypusine site loop has critical importance in eIF5A function and hypusine modification; Saccharomyces cerevisiae [Cano 2008]
- no substrates: putrecine, lysine; Homo sapiens [Wator 2020]
- no synthesis of [eIF5A-precursor]-hypusine; Saccharolobus solfataricus, Saccharolobus solfataricus DSM 1617 [Bassani 2018]
- recombinant deoxyhypusine synthase from Haloferax volcanii does not show any activity under varying aIF5A concentration and substrate concentration unsing spermidine, agmatine, cadaverine, and putrescine. In vivo, the eIF5A-precursor in Haloferax volcanii is shown to be deoxyhypusinylated; Haloferax volcanii, Haloferax volcanii LSP5021 [Prunetti 2016]
- the DHSL20 protein lacks a critical lysine residue, and the recombinant protein shows no DHS activity in vitro, while DHS34 contains the critical lysine residue, and the recombinant DHS34 effectively catalyzes deoxyhypusine synthesis; Leishmania donovani, Leishmania donovani MHOM/IN/1983/AG83 [Chawla 2010]
- 1-ethylspermidine + [eIF5A-precursor]-lysine -> [eIF5A-precursor]-deoxyhypusine + ?; Homo sapiens [Park 2003]
- 1-ethylspermidine + putrescine -> homospermidine + ?; Homo sapiens [Park 2003]
- 1-methylspermidine + [eIF5A-precursor]-lysine -> [eIF5A-precursor]-deoxyhypusine + ?; Homo sapiens [Park 2003]
- 1-methylspermidine + putrescine -> homospermidine + ?; Homo sapiens [Park 2003]
- 8-ethylspermidine + [eIF5A-precursor]-lysine -> [eIF5A-precursor]-ethyldeoxyhypusine + ?; Homo sapiens [Park 2003]
- 8-ethylspermidine + putrescine -> ethylhomospermidine + ?; Homo sapiens [Park 2003]
- 8-methylspermidine + [eIF5A-precursor]-lysine -> [eIF5A-precursor]-methyldeoxyhypusine + ?; Homo sapiens [Park 2003]
- 8-methylspermidine + putrescine -> methylhomospermidine + ?; Homo sapiens [Park 2003]
- [eIF5A-1-precursor]-lysine + spermidine -> [eIF5A-1-precursor]-deoxyhypusine + propane-1,3-diamine; Homo sapiens, Saccharomyces cerevisiae [Clement 2003, Cano 2008]
- [eIF5A-2-precursor]-lysine + spermidine -> [eIF5A-2-precursor]-deoxyhypusine + propane-1,3-diamine; Homo sapiens [Clement 2003]
- [eIF5A-precursor] + spermidine -> [eIF5A-precursor]-deoxyhypusine + propane-1,3-diamine; Leishmania donovani, Leishmania donovani MHOM/IN/1983/AG83, Saccharolobus solfataricus, Saccharolobus solfataricus DSM 1617 [Chawla 2010, Bassani 2018]
- [eIF5A-precursor]-L-lysine + spermidine -> [eIF5A-precursor]-deoxyhypusine + propane-1,3-diamine; Rattus norvegicus, Homo sapiens, Senecio vernalis, Leishmania donovani, Leishmania donovani MHOM/IN/1983/AG83 [Wolff 1990, Joe 1995, Ober 2003, Chawla 2010]
- [eIF5A-precursor]-lysine + (R)-3-methylspermidine -> ? (enzyme DHS prefers the (R)- over the (S)-enantiomer as a substrate); Homo sapiens [Hyvoenen 2015]
- [eIF5A-precursor]-lysine + (R)-3-methylspermidine -> ? (no activity with the (S)-enantiomer); Homo sapiens [Khomutov 2015]
- [eIF5A-precursor]-lysine + 2-methylspermidine -> ? (the S-enantiomer of 2-MeSpd, which supports long-term growth, is a good substrate for DHS in vitro, whereas the R isomer is not); Homo sapiens [Hyvoenen 2012]
- [eIF5A-precursor]-lysine + 4-methylspermidine -> ?; Homo sapiens [Hyvoenen 2012]
- [eIF5A-precursor]-lysine + homospermidine -> [eIF5A-precursor]-deoxyhypusine + putrescine; Nicotiana tabacum [Ober 1999a]
- [eIF5A-precursor]-lysine + spermidine -> [eIF5A-precursor]-deoxyhypusine + propane-1,3-diamine; Gallus gallus, Cricetulus griseus, Saccharomyces cerevisiae, Saccharomyces cerevisiae KCY307, Arabidopsis thaliana [Kang 2002, Jao 2006, Duguay 2007]
- [eIF5A-precursor]-lysine + spermidine -> [eIF5A-precursor]-deoxyhypusine + propane-1,3-diamine (DHS catalyzes a NAD-dependent cleavage between N4 and C5 of spermidine and the transfer of the butylamine moiety to the ?-amino group of a specific lysine residue of the eIF5A precursor, eIF5A(Lys), to form the deoxyhypusine residue. The enzyme is modification is strictly specific for one single lysine residue of the cellular protein eukaryotic initiation factor 5A (eIF5A) and does not work on short peptides; product: 1,3-diaminopropane is released as a byproduct from spermidine cleavage); Homo sapiens [Wolff 2011]
- [eIF5A-precursor]-lysine + spermidine -> [eIF5A-precursor]-deoxyhypusine + propane-1,3-diamine (bovine enzyme is approximately 26times as effective as the human enzyme in catalyzing the reaction); Homo sapiens, Bos taurus [Huang 2004b]
- [eIF5A-precursor]-lysine + spermidine -> [eIF5A-precursor]-deoxyhypusine + propane-1,3-diamine (formation of [N(epsilon)-(4-amino-2-hydroxybutyl)lysine]); Homo sapiens [Hyvoenen 2015, Khomutov 2015]
- [eIF5A-precursor]-lysine + spermidine -> [eIF5A-precursor]-deoxyhypusine + propane-1,3-diamine (overall reaction); Nostoc sp. PCC 7120 = FACHB-418, Homo sapiens [Burnat 2018, Wator 2020]
- [eIF5A-precursor]-lysine + spermidine -> [eIF5A-precursor]-deoxyhypusine + propane-1,3-diamine (product: i.e. [eIF5A-precursor]-N6-(4-aminobutyl)lysine); Rattus norvegicus, Homo sapiens, Nicotiana tabacum, Senecio vernalis, Saccharomyces cerevisiae, Neurospora crassa, Solanum lycopersicum [Wolff 1990, Wolff 1997, Ober 1999a, Ober 1999b, Wolff 1999, Wolff 2000, Joe 1995, Tao 1995, Wang 2001, Lee 2001, Lee 2000, Lee 1999, Liao 1998, Park 1998, Joe 1997, Kang 1995, Wolff 1995, Jakus 1993, Abid 1997a, Abid 1997b, Klier 1995, Ober 2003, Kang 2002, Lee 2002]
- [eIF5A-precursor]-lysine + spermidine -> [eIF5A-precursor]-deoxyhypusine + propane-1,3-diamine (transfer of a 4-aminobutyl moiety group); Arabidopsis thaliana, Arabidopsis thaliana Col-0 [Belda-Palazon 2016]
- [eIF5A-precursor]-lysine + spermidine <=> [eIF5A-precursor]-deoxyhypusine + propane-1,3-diamine (reversal of reaction in presence of NAD+; product: i.e. [eIF5A-precursor]-N6-(4-aminobutyl)lysine); Homo sapiens [Park 2003]
- [eIF5A-precursor]-lysine + spermine -> ?; Homo sapiens [Wator 2020]
- [eIF5A-precursor]-lysine42 + spermidine -> [eIF5A-precursor]-lysine42-deoxyhypusine + propane-1,3-diamine (substrate [eIF5A-precursor]-lysine42 of Haloferax volcanii; product: overall reaction); Saccharomyces cerevisiae, Thermococcus kodakarensis [Prunetti 2016]
- [TveIF-5A-precursor]-lysine + spermidine -> [TveIF-5A-precursor]-deoxyhypusine + propane-1,3-diamine (transfer of 4-amino-2-hydroxybutyl side chain, MS/MS analysis for determination of the hypusine residue); Trichomonas vaginalis, Trichomonas vaginalis CNCD 147 [Quintas-Granados 2016]
- aminopropylcadaverine + [eIF5A-precursor]-lysine -> [eIF5A-precursor]-homodeoxyhypusine + ?; Homo sapiens [Park 2003]
- caldine + putrescine -> spermidine + ?; Homo sapiens [Park 2003]
- homospermidine + [eIF5A-precursor]-lysine -> [eIF5A-precursor]-deoxyhypusine + ?; Homo sapiens [Park 2003]
- homospermidine + putrescine -> homospermidine + ?; Senecio vernalis, Homo sapiens [Ober 2003, Park 2003]
- homospermine + [eIF5A-precursor]-lysine -> ?; Homo sapiens [Park 2003]
- N-(3-aminopropyl)-1,4-diamino-cis-but-2-ene + [eIF5A-precursor]-lysine -> ?; Homo sapiens [Park 2003]
- N-(3-aminopropyl)-1,4-diamino-cis-but-2-ene + putrescine -> (1Z)-N4-(4-aminobutyl)but-1-ene-1,4-diamine + 1,3-diaminopropane; Homo sapiens [Park 2003]
- N-(3-aminopropyl)-1,4-diamino-trans-but-2-ene + [eIF5A-precursor]-lysine -> ?; Homo sapiens [Park 2003]
- N-(3-aminopropyl)-1,4-diamino-trans-but-2-ene + putrescine -> (1E)-N4-(4-aminobutyl)but-1-ene-1,4-diamine + 1,3-diaminopropane; Homo sapiens [Park 2003]
- spermidine + NAD+ -> dehydrospermidine + NADH; Trypanosoma brucei brucei, Trypanosoma brucei brucei 927/4 GUTat10.1 [Afanador 2018]
- spermidine + putrescine -> homospermidine + ?; Nicotiana tabacum, Senecio vernalis, Homo sapiens [Ober 1999a, Ober 1999b, Ober 2003, Park 2003]
- spermidine -> 1,3-diaminopropane + DELTA1-pyrroline; Homo sapiens [Joe 1995]
- spermidine -> 1,3-diaminopropane + DELTA1-pyrroline (reaction in absence of eIF5A-precursor); Rattus norvegicus, Saccharomyces cerevisiae [Wolff 1990, Wolff 1999, Kang 1995, Wolff 1995]

References:
[Wolff 1990] Wolff, E.C.; Park, M.H.; Folk, J.E. Cleavage of spermidine as the first step in deoxyhypusine synthesis. The role of NAD+ (1990), J. Biol. Chem., 265, 4793-4799.
[Wolff 1997] Wolff, E.C.; Folk, J.E.; Park, M.H. Enzyme-substrate intermediate formation at lysine 329 of human deoxyhypusine synthase (1997), J. Biol. Chem., 272, 15865-15871.
[Chen 1997] Chen, K.Y.; Liu, A.Y.C. Biochemistry and function of hypusine formation on eukaryotic initiation factor 5A (1997), Biol. Signals, 6, 105-109.
[Ober 1999a] Ober, D.; Hartmann, T. Deoxyhypusine synthase from tobacco. cDNA isolation, characterization, and bacterial expression of an enzyme with extended substrate specificity (1999), J. Biol. Chem., 274, 32040-32047.
[Ober 1999b] Ober, D.; Hartmann, T. Homospermidine synthase, the first pathway-specific enzyme of pyrrolizidine alkaloid biosynthesis, evolved form deoxyhypusine synthase (1999), Proc. Natl. Acad. Sci. USA, 96, 14777-14782.
[Wolff 1999] Wolff, E.C.; Park, M.H. Identification of lysine350 of yeast deoxyhypusine synthase as the site of enzyme intermediate formation (1999), Yeast, 15, 43-50.
[Wolff 2000] Wolff, E.C.; Wolff.J.; Park, M.H. Deoxyhypusine synthase generates and uses bound NADH in a transient hydride transfer mechanism (2000), J. Biol. Chem., 275, 9170-9177.
[Joe 1995] Joe, Y.A.; Wolff, E.C.; Park, M.H. Cloning and expression of human deoxyhypusine synthase cDNA: structure-function studies with the recombinant enzyme and mutant proteins (1995), J. Biol. Chem., 270, 22386-22392.
[Tao 1995] Tao, Y.; Chen, K.Y. Molecular cloning and functional expression of Neurospora deoxyhypusine synthase cDNA and identification of yeast deoxyhypusine synthase cDNA (1995), J. Biol. Chem., 270, 23984-23987.
[Wang 2001] Wang, T.W.; Lu, L.; Wang, D.; Thompson, J.E. Isolation and characterization of senescence-induced cDNAs encoding deoxyhypusine synthase and eucaryotic translation initiation factor 5A from tomato (2001), J. Biol. Chem., 276, 17541-17549.
[Lee 2001] Lee, C.H.; Um, P.Y.; Park, M.H. Structure-function studies of human deoxyhypusine synthase: identification of amino acid residues critical for the binding of spermidine and NAD (2001), Biochem. J., 355, 841-849.
[Lee 2000] Lee, C.H.; Park, M.H. Human deoxyhypusine synthase: interrelationship between binding of NAD and substrates (2000), Biochem. J., 352, 851-857.
[Lee 1999] Lee, Y.B.; Joe, Y.A.; Wolff, E.C.; Dimitriadis, E.K.; Park, M.H. Complex formation between deoxyhypusine synthase and its protein substrate, the eukaryotic translation initiation factor 5A (eIF5A) precursor (1999), Biochem. J., 340, 273-281.
[Liao 1998] Liao, D.I.; Wolff, E.C.; Park, M.H.; Davies, D.R. Crystal structure of the NAD complex of human deoxyhypusine synthase: an enzyme with a ball-and-chain mechanism for blocking the active site (1998), Structure, 6(1), 23-32.
[Park 1998] Park, M.H.; Joe, Y.A.; Kang, K.R. Deoxyhypusine synthase activity is essential for cell viability in the yeast Saccharomyces cerevisiae (1998), J. Biol. Chem., 273, 1677-1683.
[Joe 1997] Joe, Y.A.; Wolff, E.C.; Lee, Y.B.; Park, M.H. Enzyme-substrate intermediate at a specific lysine residue is required for deoxyhypusine synthesis. The role of Lys329 in human deoxyhypusine synthase (1997), J. Biol. Chem., 272, 32679-32685.
[Kang 1995] Kang, K.R.; Wolff, E.C.; Park, M.H.; Folk, J.E.; Chung, S.I. Identification of YHR068w in Saccharomyces cerevisiae chromosome VIII as a gene for deoxyhypusine synthase. Expression and characterization of the enzyme (1995), J. Biol. Chem., 270, 18408-18412.
[Wolff 1995] Wolff, E.C.; Lee, Y.B.; Chung, S.I.; Folk, J.E.; Park, M.H. Deoxyhypusine synthase from rat testis: purification and characterization (1995), J. Biol. Chem., 270, 8660-8666.
[Jakus 1993] Jakus, J.; Wolff, E.C.; Park, M.H.; Folk, J.E. Features of the spermidine-binding site of deoxyhypusine synthase as derived from inhibition studies. Effective inhibition by bis- and mono-guanylated diamines and polyamines (1993), J. Biol. Chem., 268, 13151-13159.
[Abid 1997a] Abid, M.R.; Sasaki, K.; Titani, K.; Miyazaki, M. Biochemical and immunological characterization of deoxyhypusine synthase purified from the yeast Saccharomyces carlsbergensis (1997), J. Biochem., 121, 769-778.
[Abid 1997b] Abid, R.; Ueda, K.; Miyazaki, M. Novel features of the functional site and expression of the yeast deoxyhypusine synthase (1997), Biol. Signals, 6, 157-165.
[Klier 1995] Klier, H.; Csonga, R.; Steinkasserer, A.; Woehl, T.; Lottspeich, F.; Eder, J. Purification and characterization of human deoxyhypusine synthase from HeLa cells (1995), FEBS Lett., 364, 207-210.
[Ober 2003] Ober, D.; Harms, R.; Witte, L.; Hartmann, T. Molecular evolution by change of function. Alkaloid-specific homospermidine synthase retains all properties of deoxyhypusine synthase except binding the eIF5A precursor protein (2003), J. Biol. Chem., 278, 12805-12812.
[Kang 2002] Kang, K.R.; Kim, J.S.; Chang, S.II; Park, M.H.; Kim, Y.W.; Lim, D.; Lee, S.Y. Deoxyhypusine synthase is phosphorylated by protein kinase C in vivo as well as in vitro (2002), Exp. Mol. Med., 34, 489-495.
[Lee 2002] Lee, Y.; Kim, H.K.; Park, H.E. Park, M.H.; Joe, Y.A.: Effect of N1-guanyl-1,7-diaminoheptane, an inhibitor of deoxyhypusine synthase, on endothelial cell growth, differentiation and apoptosis (2002), Mol. Cell. Biochem., 237, 69-76.
[Park 2003] Park, J.H.; Wolff, E.C.; Folk, E.C.; Park, M.H. Reversal of the deoxyhypusine synthesis reaction. Generation of spermidine or homospermidine from deoxyhypusine by deoxyhypusine synthase (2003), J. Biol. Chem., 278, 32683-32691.
[Moll 2002] Moll, S.; Anke, S.; Kahmann, U.; Hänsch, R.; Hartmann, T.; Ober, D. Cell-specific expression of homospermidine synthase, the entry enzyme of the pyrrolizidine alkaloid pathway in Senecio vernalis, in comparison with its ancestor, deoxyhypusine synthase (2002), Plant Physiol., 130, 47-57.
[Huang 2004a] Huang, J.K.; Tsai, S.; Huang, G.H.; Sershon, V.C.; Alley, A.M.; Wen, L. Molecular cloning of bovine eIF5A and deoxyhypusine synthase cDNA (2004), DNA Seq., 15, 26-32.
[Clement 2003] Clement, P.M.; Henderson, C.A.; Jenkins, Z.A.; Smit-McBride, Z.; Wolff, E.C.; Hershey, J.W.; Park, M.H.; Johansson, H.E. Identification and characterization of eukaryotic initiation factor 5A-2 (2003), Eur. J. Biochem., 270, 4254-4263.
[Umland 2004] Umland, T.C.; Wolff, E.C.; Park, M.H.; Davies, D.R. A new crystal structure of deoxyhypusine synthase reveals the configuration of the active enzyme and of an enzyme-NAD-inhibitor ternary complex (2004), J. Biol. Chem., 279, 28697-28705.
[Wang 2005] Wang, T.W.; Wu, W.; Zhang, C.G.; Nowack, L.M.; Liu, Z.; Thompson, J.E. Antisense suppression of deoxyhypusine synthase by vacuum-infiltration of Agrobacterium enhances growth and seed yield of canola (2005), Physiol. Plant., 124, 493-503.
[Nurhayati 2005] Nurhayati, N.; Ober, D. Recruitment of alkaloid-specific homospermidine synthase (HSS) from ubiquitous deoxyhypusine synthase: Does Crotalaria possess a functional HSS that still has DHS activity? (2005), Phytochemistry, 66, 1346-1357.
[Huang 2004b] Huang, J.K.; Tsai, S.; Huang, G.H.; Gowda, P.G.; Walzer, A.M.; Wen, L. Higher activity of recombinant bovine deoxyhypusine synthase vs. human deoxyhypusine synthase (2004), Protein Expr. Purif., 35, 32-38.
[Jao 2006] Jao, D.L.; Chen, K.Y. Tandem affinity purification revealed the hypusine-dependent binding of eukaryotic initiation factor 5A to the translating 80S ribosomal complex (2006), J. Cell. Biochem., 97, 583-598.
[Duguay 2007] Duguay, J.; Jamal, S.; Liu, Z.; Wang, T.W.; Thompson, J.E. Leaf-specific suppression of deoxyhypusine synthase in Arabidopsis thaliana enhances growth without negative pleiotropic effects (2007), J. Plant Physiol., 164, 408-420.
[Cano 2008] Cano, V.S.; Jeon, G.A.; Johansson, H.E.; Henderson, C.A.; Park, J.H.; Valentini, S.R.; Hershey, J.W.; Park, M.H. Mutational analyses of human eIF5A-1--identification of amino acid residues critical for eIF5A activity and hypusine modification (2008), FEBS J., 275, 44-58.
[Park 2010] Park, M.H.; Nishimura, K.; Zanelli, C.F.; Valentini, S.R. Functional significance of eIF5A and its hypusine modification in eukaryotes (2010), Amino Acids, 38, 491-500.
[Chawla 2010] Chawla, B.; Jhingran, A.; Singh, S.; Tyagi, N.; Park, M.H.; Srinivasan, N.; Roberts, S.C.; Madhubala, R. Identification and characterization of a novel deoxyhypusine synthase in Leishmania donovani (2010), J. Biol. Chem., 285, 453-463.
[Ober 2009] Ober, D.; Kaltenegger, E. Pyrrolizidine alkaloid biosynthesis, evolution of a pathway in plant secondary metabolism (2009), Phytochemistry, 70, 1687-1695.
[Nurhayati 2009] Nurhayati, N.; Gonde, D.; Ober, D. Evolution of pyrrolizidine alkaloids in Phalaenopsis orchids and other monocotyledons: identification of deoxyhypusine synthase, homospermidine synthase and related pseudogenes (2009), Phytochemistry, 70, 508-516.
[Park 2011] Park, J.; Dias, C.; Lee, S.; Valentini, S.; Sokabe, M.; Fraser, C.; Park, M. Production of active recombinant eIF5A: Reconstitution in E. coli of eukaryotic hypusine modification of eIF5A by its coexpression with modifying enzymes (2011), Protein Eng. Des. Sel., 24, 301-309.
[Hyvoenen 2012] Hyvoenen, M.T.; Keinaenen, T.A.; Khomutov, M.; Simonian, A.; Vepsaelaeinen, J.; Park, J.H.; Khomutov, A.R.; Alhonen, L.; Park, M.H. Effects of novel C-methylated spermidine analogs on cell growth via hypusination of eukaryotic translation initiation factor 5A (2012), Amino Acids, 42, 685-695.
[Nishimura 2012] Nishimura, K.; Lee, S.B.; Park, J.H.; Park, M.H. Essential role of eIF5A-1 and deoxyhypusine synthase in mouse embryonic development (2012), Amino Acids, 42, 703-710.
[Templin 2011] Templin, A.T.; Maier, B.; Nishiki, Y.; Tersey, S.A.; Mirmira, R.G. Deoxyhypusine synthase haploinsufficiency attenuates acute cytokine signaling (2011), Cell Cycle, 10, 1043-1049.
[Ziegler 2012] Ziegler, P.; Chahoud, T.; Wilhelm, T.; Paellman, N.; Braig, M.; Wiehle, V.; Ziegler, S.; Schroeder, M.; Meier, C.; Kolodzik, A.; Rarey, M.; Panse, J.; Hauber, J.; Balabanov, S.; Bruemmendorf, T.H. Evaluation of deoxyhypusine synthase inhibitors targeting BCR-ABL positive leukemias (2012), Invest. New Drugs, 30, 2274-2283.
[Wolff 2011] Wolff, E.C.; Lee, S.B.; Park, M.H. Assay of deoxyhypusine synthase activity (2011), Methods Mol. Biol., 720, 195-205.
[Woriedh 2011] Woriedh, M.; Hauber, I.; Martinez-Rocha, A.L.; Voigt, C.; Maier, F.J.; Schroeder, M.; Meier, C.; Hauber, J.; Schaefer, W. Preventing Fusarium head blight of wheat and cob rot of maize by inhibition of fungal deoxyhypusine synthase (2011), Mol. Plant Microbe Interact., 24, 619-627.
[Preukschas 2012] Preukschas, M.; Hagel, C.; Schulte, A.; Weber, K.; Lamszus, K.; Sievert, H.; Paellmann, N.; Bokemeyer, C.; Hauber, J.; Braig, M.; Balabanov, S. Expression of eukaryotic initiation factor 5A and hypusine forming enzymes in glioblastoma patient samples: implications for new targeted therapies (2012), PLoS ONE, 7, e43468.
[Hyvoenen 2015] Hyvoenen, M.T.; Khomutov, M.; Petit, M.; Weisell, J.; Kochetkov, S.N.; Alhonen, L.; Vepsaelaeinen, J.; Khomutov, A.R.; Keinaenen, T.A. Enantiomers of 3-methylspermidine selectively modulate deoxyhypusine synthesis and reveal important determinants for spermidine transport (2015), ACS Chem. Biol., 10, 1417-1424.
[Prunetti 2016] Prunetti, L.; Graf, M.; Blaby, I.K.; Peil, L.; Makkay, A.M.; Starosta, A.L.; Papke, R.T.; Oshima, T., Wilson, D.N.; de Crécy-Lagard, V. Deciphering the translation initiation factor 5A modification pathway in halophilic Archaea (2016), Archaea, 2016, 7316725.
[Quintas-Granados 2016] Quintas-Granados, L.I.; Carvajal Gamez, B.I.; Villalpando, J.L.; Ortega-Lopez, J.; Arroyo, R.; Azuara-Liceaga, E.; Alvarez-Sanchez, M.E. Bifunctional activity of deoxyhypusine synthase/hydroxylase from Trichomonas vaginalis (2016), Biochimie, 123, 37-51.
[Njuguna 2014] Njuguna, J.T.; von Koschitzky, I.; Gerhardt, H.; Laemmerhofer, M.; Choucry, A.; Pink, M.; Schmitz-Spahnke, S.; Bakheit, M.A.; Strube, C.; Kaiser, A. Target evaluation of deoxyhypusine synthase from Theileria parva the neglected animal parasite and its relationship to Plasmodium (2014), Bioorg. Med. Chem., 22, 4338-4346.
[Belda-Palazon 2014] Belda-Palazon, B.; Nohales, M.A.; Rambla, J.L.; Acena, J.L.; Delgado, O.; Fustero, S.; Martinez, M.C.; Granell, A.; Carbonell, J.; Ferrando, A. Biochemical quantitation of the eIF5A hypusination in Arabidopsis thaliana uncovers ABA-dependent regulation (2014), Front. Plant Sci., 5, 202.
[Belda-Palazon 2016] Belda-Palazon, B.; Almendariz, C.; Marti, E.; Carbonell, J.; Ferrando, A. Relevance of the axis spermidine/eIF5A for plant growth and development (2016), Front. Plant Sci., 7, 245.
[Nguyen 2013] Nguyen, S.; Jones, D.C.; Wyllie, S.; Fairlamb, A.H.; Phillips, M.A. Allosteric activation of trypanosomatid deoxyhypusine synthase by a catalytically dead paralog (2013), J. Biol. Chem., 288, 15256-15267.
[Mittal 2014] Mittal, N.; Morada, M.; Tripathi, P.; Gowri, V.S.; Mandal, S.; Quirch, A.; Park, M.H.; Yarlett, N.; Madhubala, R. Cryptosporidium parvum has an active hypusine biosynthesis pathway (2014), Mol. Biochem. Parasitol., 195, 14-22.
[Muramatsu 2016] Muramatsu, T.; Kozaki, K.I.; Imoto, S.; Yamaguchi, R.; Tsuda, H.; Kawano, T.; Fujiwara, N.; Morishita, M.; Miyano, S.; Inazawa, J. The hypusine cascade promotes cancer progression and metastasis through the regulation of RhoA in squamous cell carcinoma (2016), Oncogene, 35, 5304-5316.
[Kaltenegger 2013] Kaltenegger, E.; Eich, E.; Ober, D. Evolution of homospermidine synthase in the convolvulaceae: a story of gene duplication, gene loss, and periods of various selection pressures (2013), Plant Cell, 25, 1213-1227.
[Galvao 2013] Galvao, F.C.; Rossi, D.; Silveira, W.d.a..S.; Valentini, S.R.; Zanelli, C.F. The deoxyhypusine synthase mutant dys1-1 reveals the association of eIF5A and Asc1 with cell wall integrity (2013), PLoS ONE, 8, e60140.
[Khomutov 2015] Khomutov, M.; Keinanen, T.; Hyvonen, M.; Weisell, J.; Vepsalainen, J.; Alhonen, L.; Kochetkov, S.; Khomutov, A. Enantioselective synthesis of (R)- and (S)-3-methylspermidines (2015), Russ. J. Bioorg. Chem., 41, 548-553.
[Martinez-Rocha 2016] Martinez-Rocha, A.L.; Woriedh, M.; Chemnitz, J.; Willingmann, P.; Kroeger, C.; Hadeler, B.; Hauber, J.; Schaefer, W. Posttranslational hypusination of the eukaryotic translation initiation factor-5A regulates Fusarium graminearum virulence (2016), Sci. Rep., 6, 24698.
[Bassani 2018] Bassani, F.; Romagnoli, A.; Cacciamani, T.; Amici, A.; Benelli, D.; Londei, P.; Maertens, B.; Blaesi, U.; La Teana, A. Modification of translation factor aIF5A from Sulfolobus solfataricus (2018), Extremophiles, 22, 769-780 .
[Burnat 2018] Burnat, M.; Li, B.; Kim, S.; Michael, A.; Flores, E. Homospermidine biosynthesis in the cyanobacterium Anabaena requires a deoxyhypusine synthase homologue and is essential for normal diazotrophic growth (2018), Mol. Microbiol., 109, 763-780 .
[Ganapathi 2019] Ganapathi, M.; Padgett, L.R.; Yamada, K.; Devinsky, O.; Willaert, R.; Person, R.; Au, P.B.; Tagoe, J.; McDonald, M.; Karlowicz, D.; Wolf, B.; Lee, J.; Shen, Y.; Okur, V.; Deng, L.; LeDuc, C.A.; Wang, J.; Hanner, A.; Mirmira, R.G.; Park, M.H.; Mastracci, T.L.; Chung, W.K. Recessive rare variants in deoxyhypusine synthase, an enzyme involved in the synthesis of hypusine, are associated with a neurodevelopmental disorder (2019), Am. J. Hum. Genet., 104, 287-298 .
[Park 2017] Park, M.H.; Mandal, A.; Mandal, S.; Wolff, E.C. A new non-radioactive deoxyhypusine synthase assay adaptable to high throughput screening (2017), Amino Acids, 49, 1793-1804 .
[Schultz 2018] Schultz, C.R.; Geerts, D.; Mooney, M.; El-Khawaja, R.; Koster, J.; Bachmann, A.S. Synergistic drug combination GC7/DFMO suppresses hypusine/spermidine-dependent eIF5A activation and induces apoptotic cell death in neuroblastoma (2018), Biochem. J., 475, 531-545.
[Wator 2020] Wator, E.; Wilk, P.; Grudnik, P. Half way to hypusine-structural basis for substrate recognition by human deoxyhypusine synthase (2020), Biomolecules, 10, 522 .
[Liu 2019] Liu, J.; Chang, X.; Ding, B.; Zhong, S.; Peng, L.; Wei, Q.; Meng, J.; Yu, Y. PhDHS is involved in chloroplast development in petunia (2019), Front. Plant Sci., 10, 284 .
[Tanaka 2020] Tanaka, Y.; Kurasawa, O.; Yokota, A.; Klein, M.G.; Ono, K.; Saito, B.; Matsumoto, S.; Okaniwa, M.; Ambrus-Aikelin, G.; Morishita, D.; Kitazawa, S.; Uchiyama, N.; Ogawa, K.; Kimura, H.; Imamura, S. Discovery of novel allosteric inhibitors of deoxyhypusine synthase (2020), J. Med. Chem., 63, 3215-3226 .
[Aroonsri 2019] Aroonsri, A.; Posayapisit, N.; Kongsee, J.; Siripan, O.; Vitsupakorn, D.; Utaida, S.; Uthaipibull, C.; Kamchonwongpaisan, S.; Shaw, P.J. Validation of Plasmodium falciparum deoxyhypusine synthase as an antimalarial target (2019), PeerJ, 7, e6713 .
[Imam 2019] Imam, S.; Prathibha, R.; Dar, P.; Almotah, K.; Al-Khudhair, A.; Hasan, S.A.; Salim, N.; Jilani, T.N.; Mirmira, R.G.; Jaume, J.C. eIF5A inhibition influences T cell dynamics in the pancreatic microenvironment of the humanized mouse model of type 1 diabetes (2019), Sci. Rep., 9, 1533 .
[Levasseur 2019] Levasseur, E.M.; Yamada, K.; Pineros, A.R.; Wu, W.; Syed, F.; Orr, K.S.; Anderson-Baucum, E.; Mastracci, T.L.; Maier, B.; Mosley, A.L.; Liu, Y.; Bernal-Mizrachi, E.; Alonso, L.C.; Scott, D.; Garcia-Ocana, A.; Tersey, S.A.; Mirmira, R.G. Hypusine biosynthesis in beta cells links polyamine metabolism to facultative cellular proliferation to maintain glucose homeostasis (2019), Sci. Signal., 12, eaax0715 .
[Afanador 2018] Afanador, G.A.; Tomchick, D.R.; Phillips, M.A. Trypanosomatid deoxyhypusine synthase activity is dependent on shared active-site complementation between pseudoenzyme paralogs (2018), Structure, 26, 1499-1512 .